MAST3 kinase regulates ARPP19 phosphatase activity and is down-regulated by PKA
Organism: Homo sapiens
Type: Gene Ontology causal activity model

Activities in causal order:
1. protein serine/threonine kinase activity, enabled by PRKACA [PMID 28613156]
   input: MAST3 [PMID 28613156]
   part of: protein phosphorylation [PMID 28613156]
   directly negatively regulates (-) step 2 (MAST3 protein serine kinase activity) [PMID 28613156]

2. protein serine kinase activity, enabled by MAST3 [PMID 28167675]
   input: ARPP19 [PMID 28167675]
   part of: protein phosphorylation (part of negative regulation of phosphatase activity) [PMID 28167675]
   directly positively regulates (+) step 3 (ARPP19 protein phosphatase inhibitor activity) [PMID 28167675]

3. protein phosphatase inhibitor activity, enabled by ARPP19 [PMID 28167675]
   input: PPP2R2A [PMID 28167675]
   part of: negative regulation of phosphatase activity [PMID 28167675]
   directly negatively regulates (-) step 4 (protein serine/threonine phosphatase complex phosphoprotein phosphatase activity) [PMID 28167675]

4. phosphoprotein phosphatase activity, enabled by protein serine/threonine phosphatase complex (made of PPP2CA, PPP2R1A, PPP2R2A) [PMID 30595372]

Gene products: ARPP19, MAST3, PPP2CA, PPP2R1A, PPP2R2A, PRKACA